MNXR175972: RXN-11260.c

Reaction: N(1),N(5),N(10)-tris[(E)-caffeoyl]spermidine + 3 Acceptor + 3 H2O = N(1),N(5),N(10)-tris[(E)-p-coumaroyl]spermidine + 3 a reduced two electron carrier + 3 O2
Not balanced or not checked.
Compounds:
- N(1),N(5),N(10)-tris[(E)-caffeoyl]spermidine (MNXM1370654; chebi:232324), C34H37N3O9, charge 0, SMILES O=C(/C=C/C1=CC(O)=C(O)C=C1)NCCCCN(CCCNC(=O)/C=C/C1=CC(O)=C(O)C=C1)C(=O)/C=C/C1=CC=C(O)C(O)=C1
- Acceptor (MNXM8975; keggC:C00028)
- H2O (WATER; mnx:WATER), H2O, charge 0, SMILES [H]O[H]
- N(1),N(5),N(10)-tris[(E)-p-coumaroyl]spermidine (MNXM1372237; chebi:232336), C34H37N3O6, charge 0, SMILES O=C(/C=C/C1=CC=C(O)C=C1)NCCCCN(CCCNC(=O)/C=C/C1=CC=C(O)C=C1)C(=O)/C=C/C1=CC=C(O)C=C1
- a reduced two electron carrier (MNXM36; metacycM:Donor-H2), H4*, charge 0, SMILES [H][*]([H])([H])[H]
- O2 (MNXM735438; chebi:15379), O2, charge 0, SMILES O=O
EC numbers: 1.14.-.-

The same reaction in each source database:
- ModelSEED rxn21585 (RXN-11260.c): 3 O2 + N1,N5,N10-Tricoumaroyl spermidine + 3 Donor-H2 = 3 H2O + N1,N5,N10-Tricaffeoyl spermidine + 3 Acceptor
